Pathway: FMN biosynthesis
Organism: Homo sapiens (Human)

Class: Cofactor biosynthesis

Sub-pathway: FMN from riboflavin (ATP route)
Step 1 of 1: Riboflavin kinase, gene RFK, UniProt Q969G6, EC 2.7.1.26
  riboflavin + ATP => FMN + ADP + H(+) [RHEA:14357] PMID:19641494
  Cofactors: Zn(2+), Mg(2+)
  Location: Cytoplasm
  Evidence for the pathway: experimental (PMID:19641494)
